EC 4.2.1.76: UDP-glucose 4,6-dehydratase (BRENDA)
Reaction: UDP-alpha-D-glucose = UDP-4-dehydro-6-deoxy-alpha-D-glucose + H2O
Class: Lyases > Carbon-oxygen lyases > Hydro-lyases
Synonyms: bifunctional UDP-4-keto-6-deoxy-D-glucose epimerase/reductase, GAL102, RHM1, RHM2/MUM4, RHM3, UDP-D-glucose 4,6-dehydratase, UDP-D-glucose-4,6-hydrolyase, UDP-Glc 4,6-dehydratase, UDP-glucose-4,6-dehydratase, UG4,6-Dh, Ugd, UGER
BRENDA pathways: dTDPLrhamnose biosynthesis; macrolide antibiotic biosynthesis
KEGG pathways: Amino sugar and nucleotide sugar metabolism; Biosynthesis of secondary metabolites; Polyketide sugar unit biosynthesis; Streptomycin biosynthesis
MetaCyc pathways: UDP-beta-L-rhamnose biosynthesis; dTDP-3-acetamido-3,6-dideoxy-alpha-D-glucose biosynthesis; dTDP-3-acetamido-alpha-D-fucose biosynthesis; dTDP-4-O-demethyl-beta-L-noviose biosynthesis; dTDP-6-deoxy-alpha-D-allose biosynthesis; dTDP-D-desosamine biosynthesis; dTDP-L-daunosamine biosynthesis; dTDP-N-acetylthomosamine biosynthesis; dTDP-N-acetylviosamine biosynthesis; dTDP-alpha-D-forosamine biosynthesis; dTDP-alpha-D-mycaminose biosynthesis; dTDP-alpha-D-olivose, dTDP-alpha-D-oliose and dTDP-alpha-D-mycarose biosynthesis; dTDP-alpha-D-ravidosamine and dTDP-4-acetyl-alpha-D-ravidosamine biosynthesis; dTDP-beta-D-fucofuranose biosynthesis; dTDP-beta-L-4-epi-vancosamine biosynthesis; dTDP-beta-L-digitoxose biosynthesis; dTDP-beta-L-megosamine biosynthesis; dTDP-beta-L-mycarose biosynthesis; dTDP-beta-L-olivose biosynthesis; dTDP-beta-L-rhamnose biosynthesis; dTDP-sibirosamine biosynthesis

Protein:
- Arabidopsis thaliana, Candida albicans [Oka 2007, Sen 2011]
- ATCV-1, two UGD isozymes, gene Z544R, propagated in Chlorella strain SAG 3.83; Acanthocystis turfacea chlorella virus 1 [Parakkottil Chothi 2010]
- gene R141; Acanthamoeba polyphaga Mimivirus [Parakkottil Chothi 2010]
- red campion; Silene dioica [Kamsteeg 1978]
- UG46DH (F8U969); Pyricularia grisea, Pyricularia grisea CP987 [Martinez 2012]
- UG46DH (F8U971); Botrytis cinerea, Botrytis cinerea B05.10 [Martinez 2012]

Natural substrates and products:
- dTDP-D-glucose -> dTDP-4-dehydro-6-deoxy-D-glucose + H2O; Acanthamoeba polyphaga Mimivirus, Acanthocystis turfacea chlorella virus 1 [Parakkottil Chothi 2010]
- UDP-D-glucose -> ? (biosynthesis of UDP-L-rhamnose from UDP-D-glucose); Silene dioica [Kamsteeg 1978]
- UDP-D-glucose -> UDP-4-dehydro-6-deoxy-D-glucose + H2O; Acanthocystis turfacea chlorella virus 1 [Parakkottil Chothi 2010]
- UDP-D-glucose -> UDP-4-dehydro-6-deoxy-D-glucose + H2O (UGD proteins prefer UDP-D-glucose as a substrate); Acanthamoeba polyphaga Mimivirus [Parakkottil Chothi 2010]
- UDP-glucose -> UDP-4-dehydro-6-deoxy-D-glucose + H2O; Botrytis cinerea, Pyricularia grisea, Pyricularia grisea CP987, Botrytis cinerea B05.10, Candida albicans [Martinez 2012, Sen 2011]

Substrates and products:
- product identification by electrospray ionization-mass spectrometry and gas chromatography mass spectrometry; Acanthamoeba polyphaga Mimivirus, Acanthocystis turfacea chlorella virus 1 [Parakkottil Chothi 2010]
- dTDP-D-glucose -> dTDP-4-dehydro-6-deoxy-D-glucose + H2O (UGD activity with dTDP-D-glucose is less than 10% of that with UDPD-glucose); Acanthocystis turfacea chlorella virus 1 [Parakkottil Chothi 2010]
- dTDP-glucose -> dTDP-4-dehydro-6-deoxy-D-glucose + H2O (this enzymatic reaction is much less efficient compared to UDP-glucose); Botrytis cinerea, Pyricularia grisea, Pyricularia grisea CP987, Botrytis cinerea B05.10 [Martinez 2012]
- UDP-D-glucose -> UDP-4-dehydro-6-deoxy-D-glucose; Arabidopsis thaliana [Oka 2007]
- UDP-D-glucose -> UDP-4-dehydro-6-deoxy-D-glucose + H2O; Silene dioica [Kamsteeg 1978]
- UDP-D-glucose -> UDP-4-dehydro-6-deoxy-D-glucose + H2O (UGD proteins prefer UDP-D-glucose as a substrate); Acanthocystis turfacea chlorella virus 1 [Parakkottil Chothi 2010]

Cofactors:
- NAD+ (required); Botrytis cinerea, Pyricularia grisea [Martinez 2012]
- NAD+ (tightly bound cofactor); Acanthocystis turfacea chlorella virus 1 [Parakkottil Chothi 2010]

Activators (+):
- NAD+ (mimivirus UGD requires exogenous NAD+ for activity during purification); Acanthamoeba polyphaga Mimivirus [Parakkottil Chothi 2010]

Inhibitors (-):
- not inhibited by NADH; Botrytis cinerea, Pyricularia grisea [Martinez 2012]
- p-chloromercuribenzoate; Silene dioica [Kamsteeg 1978]
- UDP (1 mM, 41% inhibition of purified His6-tagged RHM2-N protein is inhibited); Arabidopsis thaliana [Oka 2007]
- UDP-L-rhamnose (feedback inhibition of UGD, 50% inhibition at 0.1 mM); Acanthocystis turfacea chlorella virus 1 [Parakkottil Chothi 2010]
- UDP-L-rhamnose (feedback inhibition of UGD, 60% inhibition at 0.1 mM); Acanthamoeba polyphaga Mimivirus [Parakkottil Chothi 2010]
- UDP-Rha (1 mM, 82% inhibition of purified His6-tagged RHM2-N protein); Arabidopsis thaliana [Oka 2007]
- UDP-Xyl (1 mM, 79% inhibition of purified His6-tagged RHM2-N protein is inhibited); Arabidopsis thaliana [Oka 2007]
- UMP (1 mM, 23% inhibition of purified His6-tagged RHM2-N protein is inhibited); Arabidopsis thaliana [Oka 2007]

KM:
- 0.0184 mM for UDP-D-glucose (purified ATCV-1 UGD, pH 7.5, 25°C); Acanthocystis turfacea chlorella virus 1 [Parakkottil Chothi 2010]
- 0.035 mM for UDP-D-glucose; Silene dioica [Kamsteeg 1978]
- 0.116 mM for UDP-D-glucose (recombinant RHM2-N protein (amino acids 1370)); Arabidopsis thaliana [Oka 2007]

kcat:
- 2860 s-1 for UDP-D-glucose (recombinant RHM2-N protein (amino acids 1370)); Arabidopsis thaliana [Oka 2007]

Specific activity:
- 0.0042 µmol/min/mg (purified UGD, pH 7.5-8.5, 25°C, 0.1 mM NAD+); Acanthamoeba polyphaga Mimivirus [Parakkottil Chothi 2010]
- 0.023 µmol/min/mg (purified ATCV-1 UGD, pH 7.5, 25°C); Acanthocystis turfacea chlorella virus 1 [Parakkottil Chothi 2010]

Function:
- evolution (phylogenetic analysis indicates that ATCV-1 has probably acquired its UGD gene via a recent horizontal gene transfer from a green algal host, while an earlier event involving the complete pathway probably occurred between a protozoan ancestor and mimivirus. Chloroviruses, and maybe mimivirus, may encode most, if not all, of the glycosylation machinery involved in the synthesis of specific glycan structures essential for virus replication and infection); Acanthamoeba polyphaga Mimivirus [Parakkottil Chothi 2010]
- evolution (phylogenetic analysis indicates that ATCV-1 has probably acquired its UGD gene via a recent horizontal gene transfer from a green algal host, while an earlier event involving the complete pathway probably occurred between a protozoan ancestor and mimivirus. While ATCV-1 lacks an epimerase/reductase gene, its Chlorella host may encode this enzyme. Chloroviruses, and maybe mimivirus, may encode most, if not all, of the glycosylation machinery involved in the synthesis of specific glycan structures essential for virus replication and infection); Acanthocystis turfacea chlorella virus 1 [Parakkottil Chothi 2010]
- malfunction (inactivation of GAL102-encoded UDP-glucose 4,6-dehydratase activity causes altered mannosylation of cell wall proteins, loss of cell wall integrity and changes in biofilm characteristics. The reduced virulence of gal102-deficient Candida albicans is associated with ist inability to elicit a strong pro-inflammatory response); Candida albicans [Sen 2011]
- physiological function (UDP-glucose 4, 6-dehydratase activity plays an important role in maintaining cell wall integrity and virulence of Candida albicans); Candida albicans [Sen 2011]

Source tissue:
- leaf; Silene dioica [Kamsteeg 1978]
- petal; Silene dioica [Kamsteeg 1978]

Variants:
- D96N (mutation completely abolishes UDP-Glc 4,6-dehydratase activity); Arabidopsis thaliana [Oka 2007]
- G18A (mutation completely abolishes UDP-Glc 4,6-dehydratase activity); Arabidopsis thaliana [Oka 2007]
- G193R (mutation completely abolishes UDP-Glc 4,6-dehydratase activity); Arabidopsis thaliana [Oka 2007]
- K165A (mutation completely abolishes UDP-Glc 4,6-dehydratase activity); Arabidopsis thaliana [Oka 2007]
- K35A (activity of the mutant is lower than activity of wild-type enzyme); Arabidopsis thaliana [Oka 2007]

Subunits:
- dimer (2 * 37000, UGD, SDS-PAGE); Acanthamoeba polyphaga Mimivirus [Parakkottil Chothi 2010]
- dimer (2 * 39000, UGD, SDS-PAGE); Acanthocystis turfacea chlorella virus 1 [Parakkottil Chothi 2010]
- homotrimer (3 * 52000, SDS-PAGE); Pyricularia grisea [Martinez 2012]
- homotrimer (3 * 52500, SDS-PAGE); Botrytis cinerea [Martinez 2012]
- monomer or dimer (x * 33000, UGER, SDS-PAGE); Acanthamoeba polyphaga Mimivirus [Parakkottil Chothi 2010]

Molecular weight:
- RHM2/MUM4 is a trifunctional enzyme with UDP-D-glucose 4,6-dehydratase, UDP-4-keto-6-deoxy-D-glucose 3,5-epimerase, and UDP-4-keto-L-rhamnose 4-keto-reductase activities. The N-terminal region of RHM2 (RHM2-N: amino acids 1-370) has the first activity and the C-terminal region of RHM2 (RHM2-C: amino acids 371-667) has the two following activities; Arabidopsis thaliana [Oka 2007]
- 100000 Da (UGD, gel filtration); Acanthamoeba polyphaga Mimivirus [Parakkottil Chothi 2010]
- 140000 Da (gel filtration); Botrytis cinerea, Pyricularia grisea [Martinez 2012]
- 33000 Da (x * 33000, UGER, SDS-PAGE); Acanthamoeba polyphaga Mimivirus [Parakkottil Chothi 2010]
- 37000 Da (2 * 37000, UGD, SDS-PAGE); Acanthamoeba polyphaga Mimivirus [Parakkottil Chothi 2010]
- 39000 Da (2 * 39000, UGD, SDS-PAGE); Acanthocystis turfacea chlorella virus 1 [Parakkottil Chothi 2010]
- 47000 Da (UGER, gel filtration); Acanthamoeba polyphaga Mimivirus [Parakkottil Chothi 2010]
- 52000 Da (3 * 52000, SDS-PAGE); Pyricularia grisea [Martinez 2012]
- 52500 Da (3 * 52500, SDS-PAGE); Botrytis cinerea [Martinez 2012]
- 75000 Da (UGD, gel filtration); Acanthocystis turfacea chlorella virus 1 [Parakkottil Chothi 2010]

pH optimum:
- 7; Botrytis cinerea, Pyricularia grisea [Martinez 2012]
- 7.5; Acanthocystis turfacea chlorella virus 1 [Parakkottil Chothi 2010]
- 7.5 (the highest level of enzyme activity is observed in 250 mM MOPS-NaOH buffer, pH 7.5. In 250 mM Tris-HCl buffer, pH 7.5, the relative activity is lower than that observed for MOPS-NaOH buffer at the same pH); Arabidopsis thaliana [Oka 2007]
- 7.5-8.5 (UGD); Acanthamoeba polyphaga Mimivirus [Parakkottil Chothi 2010]
- 8.1; Silene dioica [Kamsteeg 1978]

pH range:
- 6.2-9.8 (half maximum velocities at); Silene dioica [Kamsteeg 1978]
- 6.5-8 (pH 6.5: about 40% of maximal activity, pH 8.0: about 80% of maximal activity); Arabidopsis thaliana [Oka 2007]

Temperature optimum:
- 25 °C (assay at); Acanthamoeba polyphaga Mimivirus, Acanthocystis turfacea chlorella virus 1 [Parakkottil Chothi 2010]
- 25-30 °C; Botrytis cinerea, Pyricularia grisea [Martinez 2012]
- 35 °C; Arabidopsis thaliana [Oka 2007]
- 38 °C (enzyme assay at); Silene dioica [Kamsteeg 1978]

Temperature range:
- 25-45 °C (25°C: about 50% of maximal activity, 45°C: about 40% of maximal activity); Arabidopsis thaliana [Oka 2007]

Thermal stability:
- 20-30 °C (purified UGD, activity decreases above 20°C, complete inactivation after 30 min); Acanthamoeba polyphaga Mimivirus, Acanthocystis turfacea chlorella virus 1 [Parakkottil Chothi 2010]

Cloning:
- expressed in Escherichia coli BL21 cells; Botrytis cinerea, Pyricularia grisea [Martinez 2012]
- expression in Saccharomyces cerevisae; Arabidopsis thaliana [Oka 2007]
- expression in Saccharomyces cerevisae. Recombinant His6-tagged RHM2-N protein (amino acids 1-370). The RHM2/MUM4 protein is more stable than RHM1 or RHM3 in yeast cells; Arabidopsis thaliana [Oka 2007]
- gene R141, transcription profiling of UGD, phylogenetic analysis; Acanthamoeba polyphaga Mimivirus [Parakkottil Chothi 2010]
- gene Z544R, UGD transcription profiling, phylogenetic analysis, expression of the two GST-tagged UGD isozymes in Escherichia coli; Acanthocystis turfacea chlorella virus 1 [Parakkottil Chothi 2010]

Purification:
- nickel-Sepharose column chromatography; Botrytis cinerea, Pyricularia grisea [Martinez 2012]
- partial; Silene dioica [Kamsteeg 1978]
- recombinant GST-tagged isozymes from Escherichia coli by glutathione affinity chromatography; Acanthocystis turfacea chlorella virus 1 [Parakkottil Chothi 2010]

Names used:
- bifunctional UDP-4-keto-6-deoxy-D-glucose epimerase/reductase; Acanthamoeba polyphaga Mimivirus [Parakkottil Chothi 2010]
- GAL102; Candida albicans [Sen 2011]
- RHM1 (trifunctional enzyme with UDP-D-glucose 4,6-dehydratase, UDP-4-keto-6-deoxy-D-glucose 3,5-epimerase, and UDP-4-keto-L-rhamnose 4-keto-reductase activities); Arabidopsis thaliana [Oka 2007]
- RHM2/MUM4 (trifunctional enzyme with UDP-D-glucose 4,6-dehydratase, UDP-4-keto-6-deoxy-D-glucose 3,5-epimerase, and UDP-4-keto-L-rhamnose 4-keto-reductase activities. The N-terminal region of RHM2 (RHM2-N, amino acids 1-370) has the first activity and the C-terminal region of RHM2 (RHM2-C, amino acids 371-667) has the two following activities); Arabidopsis thaliana [Oka 2007]
- RHM3 (trifunctional enzyme with UDP-D-glucose 4,6-dehydratase, UDP-4-keto-6-deoxy-D-glucose 3,5-epimerase, and UDP-4-keto-L-rhamnose 4-keto-reductase activities); Arabidopsis thaliana [Oka 2007]
- UDP-D-glucose 4,6-dehydratase; Acanthamoeba polyphaga Mimivirus, Acanthocystis turfacea chlorella virus 1 [Parakkottil Chothi 2010]
- UDP-Glc 4,6-dehydratase; Arabidopsis thaliana [Oka 2007]
- UDP-glucose-4,6-dehydratase; Botrytis cinerea, Pyricularia grisea [Martinez 2012]
- UG4,6-Dh; Botrytis cinerea, Pyricularia grisea [Martinez 2012]
- Ugd; Acanthamoeba polyphaga Mimivirus, Acanthocystis turfacea chlorella virus 1 [Parakkottil Chothi 2010]
- UGER; Acanthamoeba polyphaga Mimivirus [Parakkottil Chothi 2010]

References:
[Kamsteeg 1978] Kamsteeg, J.; Van Brederode, J.; Van Nigtevecht, G. The formation of UDP-L-rhamnose from UDP-D-glucose by an enzyme preparation of red campion (Silene dioica (L) CLAIRV) leaves (1978), FEBS Lett., 91, 281-284.
[Oka 2007] Oka, T.; Nemoto, T.; Jigami, Y. Functional analysis of Arabidopsis thaliana RHM2/MUM4, a multidomain protein involved in UDP-D-glucose to UDP-L-rhamnose conversion (2007), J. Biol. Chem., 282, 5389-5403.
[Parakkottil Chothi 2010] Parakkottil Chothi, M.; Duncan, G.; Armirotti, A.; Abergel, C.; Gurnon, J.; Van Etten, J.; Bernardi, C.; Damonte, G.; Tonetti, M. Identification of an L-rhamnose synthetic pathway in two nucleocytoplasmic large DNA viruses (2010), J. Virol., 84, 8829-8838.
[Martinez 2012] Martinez, V.; Ingwers, M.; Smith, J.; Glushka, J.; Yang, T.; Bar-Peled, M. Biosynthesis of UDP-4-keto-6-deoxyglucose and UDP-rhamnose in pathogenic fungi Magnaporthe grisea and Botryotinia fuckeliana (2012), J. Biol. Chem., 287, 879-892.
[Sen 2011] Sen, M.; Shah, B.; Rakshit, S.; Singh, V.; Padmanabhan, B.; Ponnusamy, M.; Pari, K.; Vishwakarma, R.; Nandi, D.; Sadhale, P.P. UDP-glucose 4, 6-dehydratase activity plays an important role in maintaining cell wall integrity and virulence of Candida albicans (2011), PLoS Pathog., 7, e1002384.